# AT4G39170, Sec14p-like phosphatidylinositol transfer family protein (Arabidopsis thaliana)

Lipid-related gene in the LIPID MAPS Proteome Database (LMP011256). Gene ID 830072. UniProt F4JVA7, F4JVA6.

Synonyms: T22F8.70; T22F8_70
Alternate names: Sec14p-like phosphatidylinositol transfer family protein